RHEA:75051: chenodeoxycholate(out) = chenodeoxycholate(in)

Left side:
- chenodeoxycholate (outside): CHEBI:36234; formula C24H39O4, charge -1; SMILES C[C@H](CCC(=O)[O-])[C@H]1CC[C@H]2[C@@H]3[C@H](O)C[C@@H]4C[C@H](O)CC[C@]4(C)[C@H]3CC[C@]12C
Right side:
- chenodeoxycholate (inside): CHEBI:36234; formula C24H39O4, charge -1; SMILES C[C@H](CCC(=O)[O-])[C@H]1CC[C@H]2[C@@H]3[C@H](O)C[C@@H]4C[C@H](O)CC[C@]4(C)[C@H]3CC[C@]12C
Reaction SMILES (left to right): [H][C@@]12C[C@H](O)CC[C@]1(C)[C@@]1([H])CC[C@@]3(C)[C@@]([H])(CC[C@]3([H])[C@H](C)CCC(=O)[O-])[C@]1([H])[C@H](O)C2>>[H][C@@]12C[C@H](O)CC[C@]1(C)[C@@]1([H])CC[C@@]3(C)[C@@]([H])(CC[C@]3([H])[C@H](C)CCC(=O)[O-])[C@]1([H])[C@H](O)C2
Status: approved, transport across a membrane, chemically balanced.
Cross-references: Reactome R-HSA-194130.5; Reactome R-HSA-9733964.2

Enzymes curated in Swiss-Prot (4 proteins, 4 organisms):
- Homo sapiens (Human): SLCO4C1, Solute carrier organic anion transporter family member 4C1 (Q6ZQN7; experimental; PMID:20610891)
- Mus musculus (Mouse): Slco4c1, Solute carrier organic anion transporter family member 4C1 (Q8BGD4; by similarity)
- Pongo abelii (Sumatran orangutan) (Pongo pygmaeus abelii): SLCO4C1, Solute carrier organic anion transporter family member 4C1 (Q5RFF0; by similarity)
- Rattus norvegicus (Rat): Slco4c1, Solute carrier organic anion transporter family member 4C1 (Q71MB6; by similarity)

Literature: PMID:20610891
